MNXR194123: reaction in the MetaNetX namespace

Reaction: (S)-2-amino-6-oxohexanoyl-[protein] (MNXM1090472) + NADH (MNXM10) + (7R,8S)-8-amino-7-(carboxyamino)nonanoate (MNXM1114753) = N(6)-[(2S,3R)-2-amino-8-carboxyoctan-3-yl]-L-lysyl-[protein] (MNXM1134990) + CO2 (MNXM13) + NAD(+) (MNXM8) + H2O (WATER)
Not balanced or not checked.
Compounds:
- (S)-2-amino-6-oxohexanoyl-[protein] (MNXM1090472; rheaG:12448)
- NADH (MNXM10; chebi:57945), C21H27N7O14P2, charge -2, SMILES NC(=O)C1=CN([C@@H]2O[C@H](COP(=O)([O-])OP(=O)([O-])OC[C@H]3O[C@@H](N4C=NC5=C4N=CN=C5N)[C@H](O)[C@@H]3O)[C@@H](O)[C@H]2O)C=CC1
- (7R,8S)-8-amino-7-(carboxyamino)nonanoate (MNXM1114753; chebi:149470), C10H19N2O4, charge -1, SMILES C[C@H]([NH3+])[C@@H](CCCCCC(=O)[O-])NC(=O)[O-]
- N(6)-[(2S,3R)-2-amino-8-carboxyoctan-3-yl]-L-lysyl-[protein] (MNXM1134990; rheaG:16405)
- CO2 (MNXM13; chebi:16526), CO2, charge 0, SMILES O=C=O
- NAD(+) (MNXM8; chebi:57540), C21H26N7O14P2, charge -1, SMILES NC(=O)C1=CC=C[N+]([C@@H]2O[C@H](COP(=O)([O-])OP(=O)([O-])OC[C@H]3O[C@@H](N4C=NC5=C4N=CN=C5N)[C@H](O)[C@@H]3O)[C@@H](O)[C@H]2O)=C1
- H2O (WATER; mnx:WATER), H2O, charge 0, SMILES [H]O[H]

The same reaction in each source database:
- Rhea 63676: N(6)-[(2S,3R)-2-amino-8-carboxyoctan-3-yl]-L-lysyl-[protein] + CO2 + NAD(+) + H2O = (7R,8S)-8-amino-7-(carboxyamino)nonanoate + (S)-2-amino-6-oxohexanoyl-[protein] + NADH + 3 H(+)
